# Zur regulon

Organism: Staphylococcus epidermidis ATCC 12228
Source: RegPrecise 3
Regulator type: Transcription factor
Regulation mode: repressor
Size: 11 genes in 7 operons
Method: comparative genomics reconstruction; positions are relative to the first gene's start codon

Regulated operons:
- znuC-znuB-zur. Site: ATAGTCGTAAACATTACTATTTA at -58 (score 5.8). Genes: znuC (SE1243): Zinc ABC transporter, ATP-binding protein ZnuC; znuB (SE1242): Zinc ABC transporter, inner membrane permease protein ZnuB; zur (SE1241): Zinc homeostasis transcriptional regulator Zur, Fur family.
- znuA2. Sites: AAAAACGTAATTATTACGATTTA at -226 (score 6.8); TAAAGCGTAACAATTTCGATTTA at -35 (score 6.1). Genes: znuA2 (SE0193): Zinc ABC transporter, periplasmic-binding protein ZnuA.
- yciC. Site: TAAAACGTAATAATTACTATTTA at -43 (score 7.1). Genes: yciC (SE2335): Putative metal chaperone, involved in Zn homeostasis, GTPase of COG0523 family.
- SA2370-SA2369-SA2368. Sites: TAAATCGAAATTGTTACGCTTTA at -244 (score 6.1); TAAATCGTAATAATTACGTTTTT at -53 (score 6.8). Genes: SA2370 (SE0191): hypothetical protein; SA2369 (SE0189): hypothetical protein; SA2368 (SE0188): hypothetical protein.
- SA0806. Site: TAAATCGTAATAATTACGTTTTA at -42 (score 7.2). Genes: SA0806 (SE0639): hypothetical protein.
- rpsN2. Site: TAAAACGTAATTATTACGATTTG at -42 (score 6.9). Genes: rpsN2 (SE1018): 30S ribosomal protein S14.
- rpmG2. Site: TAAATCGTAAGAATTCCTAACAA at -43 (score 5.3). Genes: rpmG2 (SE1017): 50S ribosomal protein L33.

Biological process: Zinc homeostasis
Effector: Zinc ion, (Zn2+)
Regulator family: FUR
Regulator locus tag: SE1241
Regulog: Zur - Staphylococcaceae
